# [Glycine cleavage system H]-N6-octanoyl-L-lysine + Lipoyl-carrier protein E2 <=> Glycine cleavage system H + [Lipoyl-carrier protein E2]-N6-octanoyl-L-lysine
KEGG reaction R12425

[Equation]
[Glycine cleavage system H]-N6-octanoyl-L-lysine + Lipoyl-carrier protein E2 <=> Glycine cleavage system H + [Lipoyl-carrier protein E2]-N6-octanoyl-L-lysine

[Compounds]
- Glycine cleavage system H (C22157, NH2R)
- Lipoyl-carrier protein E2 (C22158, NH2R)
- [Glycine cleavage system H]-N6-octanoyl-L-lysine (C22159, C8H16NOR)
- [Lipoyl-carrier protein E2]-N6-octanoyl-L-lysine (C22160, C8H16NOR)

[Orthologs]
- lipoyl-[GcvH]:protein N-lipoyltransferase (lipL, K16869)

[Comment]
- [glycine cleavage system H]-N6-octanoyl-L-lysine:[lipoyl-carrier protein E2]-L-lysine octanoyltransferase
